L-tryptophan biosynthesis in Chlorobium chlorochromatii (strain CaD3)

Class: Amino-acid biosynthesis

Sub-pathway: L-tryptophan from chorismate
Step 2 of 5: Anthranilate phosphoribosyltransferase, gene trpD (Cag_1741), UniProt Q3APT3, EC 2.4.2.18
  N-(5-phospho-beta-D-ribosyl)anthranilate + diphosphate = 5-phospho-alpha-D-ribose 1-diphosphate + anthranilate [RHEA:11768]
  Cofactors: Mg(2+)
  Function: Catalyzes the transfer of the phosphoribosyl group of 5-phosphorylribose-1-pyrophosphate (PRPP) to anthranilate to yield N-(5'-phosphoribosyl)-anthranilate (PRA).
  Evidence for the pathway: by sequence model
Step 3 of 5: N-(5'-phosphoribosyl)anthranilate isomerase, gene trpF (Cag_1549), UniProt Q3AQC1, EC 5.3.1.24
  N-(5-phospho-beta-D-ribosyl)anthranilate = 1-(2-carboxyphenylamino)-1-deoxy-D-ribulose 5-phosphate [RHEA:21540]
  Evidence for the pathway: by sequence model
Step 4 of 5: Indole-3-glycerol phosphate synthase, gene trpC (Cag_0174), UniProt Q3AU73, EC 4.1.1.48
  1-(2-carboxyphenylamino)-1-deoxy-D-ribulose 5-phosphate + H(+) = (1S,2R)-1-C-(indol-3-yl)glycerol 3-phosphate + CO2 + H2O [RHEA:23476]
  Evidence for the pathway: by sequence model
Step 5 of 5: Tryptophan synthase alpha chain, gene trpA (Cag_1315), UniProt Q3AR00, EC 4.2.1.20
  (1S,2R)-1-C-(indol-3-yl)glycerol 3-phosphate + L-serine = D-glyceraldehyde 3-phosphate + L-tryptophan + H2O [RHEA:10532]
  Function: The alpha subunit is responsible for the aldol cleavage of indoleglycerol phosphate to indole and glyceraldehyde 3-phosphate.
  Evidence for the pathway: by sequence model
